Possible Homo sapiens genes, matched automatically to the figure's text: ITGB2, PATJ, CTNNA1, CDH1, WWC1, TEAD3, TGFB2, WWTR1, LLGL2, SMAD1, AMOT, WNT10A, PARD3, JAG1, MAML2, ATXN1, PLA2G4C, YAP1, HES1, HDAC1, STAT3, EIF4E2, MAPK3, NFKB1, CSF1R, IFNAR1, INSR, EGFR, PKN1, ITGA2, LAMA5, FN1, FGFR2, BCL2L1, FGFR1, IKBKB, LAMA2, PDGFC, ITGB8, ITGB5, CREB1, LAMA4, EFNA5, IL4R, EFNA1, OSMR

Caption: Summary of signaling pathways activated by exogenous sVASN treatment in different cell types. The red dashed line represents the signaling pathway activated by sVASN in cancer cells. The purple dashed line represents the signaling pathway activated by sVASN in endothelial cells. The green dashed line represents the signaling pathway activated by sVASN in T cells
Paper: CD71-Mediated Effects of Soluble Vasorin on Tumor Progression, Angiogenesis and Immunosuppression. Yuechao Zhao, et al. Int J Mol Sci. 2025 May;26(10). PMC12111917, F7
Pathway figure: Signaling pathways activated by exogenous sVASN treatment in different cell types
